EC 4.3.1.17: L-serine ammonia-lyase (BRENDA) (part 1 of 4)
Reaction: 2-aminoprop-2-enoate = 2-iminopropanoate
Class: Lyases > Carbon-nitrogen lyases > Ammonia-lyases
Synonyms: bsLSD type 1, cSDH, Dehydratase, L-serine, EC 4.2.1.13, GSU0486, HSDH, L-Hydroxy amino acid dehydratase, L-SD, L-SD1, L-SD2, L-serine ammonia-lyase, L-Serine deaminase, L-serine deaminase 2, L-serine dehydratase, L-serine dehydratase 1, L-serine dehydratase 2, L-threonine deaminase, L-threonine dehydratase, lpLSD, lpLSD type 2, More, MSMEG_3532, SD, SdaA, SdaB, SDH, SDH-like-1, SDH1, SDH2, SdhA, SerDH, Serine deaminase, Serine dehydratase, serine dehydratase like-1, tdcB, TdcG
BRENDA pathways: purine metabolism; serine metabolism; threonine metabolism
KEGG pathways: Biosynthesis of secondary metabolites; Cysteine and methionine metabolism; Glycine, serine and threonine metabolism; Valine, leucine and isoleucine biosynthesis
MetaCyc pathways: D-serine degradation; L-cysteine degradation II; L-methionine biosynthesis II; L-serine degradation; L-threonine degradation V; L-tryptophan degradation II (via pyruvate); felinine and 3-methyl-3-sulfanylbutan-1-ol biosynthesis; glutathione-mediated detoxification I; glycine betaine degradation I; glycine betaine degradation III; purine nucleobases degradation II (anaerobic); serine racemization; vancomycin resistance II

Protein:
- Homo sapiens, Ligilactobacillus murinus, Ligilactobacillus murinus CNRZ 313, Arthrobacter globiformis, Gallus gallus, Rattus norvegicus, Corynebacterium sp., Clostridium acidi-urici, Burkholderia cepacia, Escherichia coli, Klebsiella aerogenes, Limosilactobacillus fermentum, Peptoniphilus asaccharolyticus, Acetoanaerobium sticklandii, Anaerotignum propionicum, Saccharomyces cerevisiae, Paracoccus seriniphilus, Campylobacter jejuni, Ovis aries, Aspergillus terricola, Bacillus subtilis, Legionella pneumophila [Porter 1974, Farias 1985, Gannon 1977a, Gannon 1977b, Grillo 1973, Morikawa 1974, Simon 1974, Simon 1973, Hoshino 1972, Sagers 1971, Pestana 1971, Grabowski 1993, Zinecker 1998, Hofmeister 1993, Hofmeister 1994, Grabowski 1991, Ramos 1982, Suda 1971, Ogawa 1999, Sun 2003, Laroche 2003, Velayudhan 2004, Ogawa 2002, Xue 1999, Nagayoshi 2005]
- further papers [Kashii 2005, Cicchillo 2004, Sun 2005, Anfora 2007, Elzainy 2006a, Chen 2012, Grant 2012]
- ATCC 14931; Limosilactobacillus fermentum [Farias 1991]
- DSM 826; Aspergillus terreus [Elzainy 2006a]
- K12; Escherichia coli [Newman 1980, Isenberg 1974, Su 1993, Newman 1990]
- NRC-510; Penicillium palitans, Penicillium palitans NRC 510 [Elzainy 2006b]
- NRRL3; Aspergillus niger, Aspergillus niger NRRL 3 [Elzainy 2006a]
- SDH activity and its gene expression are induced in both growing and mature rats when their protein intake exceeds their nutrintional requirements; Rattus norvegicus [Imai 2003]
- aged 3 to 15 weeks, fed on a 25% casein diet for one week; Rattus norvegicus [BRENDA reference 664364]
- anaerobically inducible enzyme; Escherichia coli [Burman 2004]
- bifunctional enzymes, racemization of serine and alpha,beta-elimination of L-serine; Mus musculus [Foltyn 2005]
- isoenzyme I and II; Rattus norvegicus [Yeung 1980]
- isoforms A and B, bifunctional enzymes, racemization of serine and elimination of L-serine and L-serine-O-sulfate to form pyruvate; Mus musculus [Neidle 2002]
- male wistar rat; Rattus norvegicus [Lopez-Flores 2006]
- multiple forms; Rattus norvegicus [Hopgood 1974]
- strain DL-1, ATCC 51573, gene GSU0486 or tcdB; Geobacter sulfurreducens, Geobacter sulfurreducens DSM 12127 [Risso 2008]
- three genes sdaA, sdaB, tdcG encoding the isozymes of SDH; Escherichia coli K-12 [Zhang 2008]
- treated by oral intake of thioacetamide; Rattus norvegicus [Lopez-Flores 2005]
- various mutants; Corynebacterium glyciniphilum, Corynebacterium glyciniphilum AJ-3170 [Kubota 1989]
- A0A0X1KHE6; Rhizomucor miehei, Rhizomucor miehei CAU432 [Qin 2015]
- EHI_092390 (B1N2N4); Entamoeba histolytica [Husain 2010]
- MSMEG_3532 (A0QY48); Mycolicibacterium smegmatis [Rybniker 2011]
- PH0054 (O57809); Pyrococcus horikoshii [Fujino 2004]
- sda-2 (Q5ZXE1); Legionella pneumophila [Chen 2012, Xu 2016, Yan 2015]
- sda-2 (Q5ZXE1) (type 2 enzyme); Legionella pneumophila [Xu 2011]
- sdaA (P16095), sdaB (P30744), tdcG (P42630); Escherichia coli [Zhang 2010]
- Sds (P09367); Rattus norvegicus [Yamada 2003, Zhao 2008]
- Sds (P09367) (includes 4.3.1.17 and 4.3.1.19; male Sprague-Dawley rat); Rattus norvegicus [Zhong 2007]
- SDS (P20132); Homo sapiens [Kashii 2005, Ogawa 2006, Wang 2012]
- SDSL (Q96GA7); Homo sapiens [Yamada 2008]
- Srr (Q9QZX7) (bifunctional enzyme, racemization of serine and elimination of L-serine and L-serine-O-sulfate to form pyruvate); Mus musculus [Strisovsky 2005, Strisovsky 2003]

Reaction and mechanism:
- L-serine = pyruvate + NH3 (catalytic mechanism); Homo sapiens [Yamada 2008]
- L-serine = pyruvate + NH3 (pre-steady-state kinetic analysis of L-serine binding to lpLSD demonstrates that L-serine binds to a second noncatalytic site and produces a conformational change in the enzyme. The rate of this conformational change is too slow for its participation in the catalytic cycle but rather occurs prior to catalysis to produce an activated form of the enzyme); Legionella pneumophila [Grant 2012]
- L-serine = pyruvate + NH3 (reaction analysis by ab initio quantum mechanical/molecular mechanical method, the reaction involves a Schiff base formation step and a proton-relaying mechanism involving the phosphate of the cofactor in the beta-hydroxyl-leaving step following sequentially after the elimination of the alpha-proton, leading to a single but sequential alpha,beta-elimination step. The rate-limiting transition state is specifically stabilized by the enzyme environment, catalytic mechanism involving Lys41 in the active site, detailed overview); Rattus norvegicus [Zhao 2008]

Natural substrates and products:
- cytotoxic early protein 77 of mycobacteriophage L5 interacts with MSMEG_3532; Mycolicibacterium smegmatis [Rybniker 2011]
- L-Ser -> ? (constitutive enzyme, repressed by glucose); Ligilactobacillus murinus, Ligilactobacillus murinus CNRZ 313 [Farias 1985]
- L-Ser -> ? (the metabolic role may be related to serine toxicity); Escherichia coli [Isenberg 1974]
- L-serine -> pyruvate + NH3; Rattus norvegicus, Homo sapiens, Campylobacter jejuni, Ovis aries, Escherichia coli, Aspergillus niger, Aspergillus terreus, Aspergillus terricola, Aspergillus niger NRRL 3, Penicillium palitans, Penicillium palitans NRC 510, Geobacter sulfurreducens, Geobacter sulfurreducens ATCC 51573 / DSM 12127, Geobacter sulfurreducens DSM 12127, Escherichia coli K-12, Legionella pneumophila [Ogawa 1999, Sun 2003, Yamada 2003, Imai 2003, Velayudhan 2004, Ogawa 2002, Xue 1999, Lopez-Flores 2006, Ogawa 2006, Zhong 2007, Anfora 2007, Elzainy 2006a, Elzainy 2006b, Risso 2008, Zhao 2008, Zhang 2008, Xu 2016]
- L-serine -> pyruvate + NH3 (SDH is a pyridoxal 5'-phosphate-dependent enzyme that catalyzes dehydration of L-Ser/Thr to yield pyruvate/ketobutyrate and ammonia); Homo sapiens [Yamada 2008]
- L-serine => pyruvate + NH3; Paracoccus seriniphilus [Laroche 2003]
- L-threonine -> alpha-ketobutyrate + NH3; Aspergillus niger, Aspergillus terreus, Aspergillus terricola, Aspergillus niger NRRL 3, Penicillium palitans, Penicillium palitans NRC 510 [Elzainy 2006a, Elzainy 2006b]

Substrates and products:
- GSU0486 mainly catalyzes the deamination of L-threonine, EC 4.3.1.19; Geobacter sulfurreducens, Geobacter sulfurreducens ATCC 51573 / DSM 12127, Geobacter sulfurreducens DSM 12127 [Risso 2008]
- enzyme shows homotopic cooperativity, Hill coefficient of wild-type is 1.7; Legionella pneumophila [Xu 2011]
- no substrate: D-serine. Extremely poor substrate: L-cysteine; Escherichia coli [Cicchillo 2004]
- no substrate: L-threonine; Escherichia coli [Burman 2004]
- racemization and elimination activities reside at the same active site of enzyme. Racemization activity is specific to serine, elimination activity has a broader specificity for L-amino acids with a suitable leaving group at the beta-carbon; Mus musculus [Strisovsky 2005]
- ration of elimination reaction/racemization reaction for substrate L-serine is 3.7; Mus musculus [Foltyn 2005]
- the enzyme does not show 1-aminocyclopropane-1-carboxylate deaminase activity at high temperature as well as at room temperature though it has significant sequence similarity to 1-aminocyclopropane-1-carboxylate deaminase from the yeast Hansenula saturnus; Pyrococcus horikoshii [Fujino 2004]
- beta-chloro-L-alanine -> 3-chloropropenoic acid + NH3; Mus musculus [Strisovsky 2005]
- D-serine -> pyruvate + NH3; Mus musculus, Escherichia coli [Strisovsky 2003, Anfora 2007]
- D-serine -> pyruvate + NH3 (alpha,beta-elimination reaction); Mus musculus [Foltyn 2005]
- D-serine -> pyruvate + NH3 (elimination reaction); Mus musculus [Strisovsky 2005]
- D-serine <=> L-serine (racemization reaction); Mus musculus [Strisovsky 2005, Strisovsky 2003, Foltyn 2005]
- D-threonine -> 2-oxobutyrate + NH3; Mus musculus [Foltyn 2005]
- L-allo-threonine -> 2-oxobutyrate + NH3 (at 4.6% of the rate with L-serine); Escherichia coli [Cicchillo 2004]
- L-Leu -> 3-Hydroxy-2-oxopropionate + NH3 (3% of the activity with L-Ser); Corynebacterium glyciniphilum, Corynebacterium glyciniphilum AJ-3170 [Kubota 1989]
- L-Ser => pyruvate + NH3; Legionella pneumophila [Xu 2011]
- L-serine -> pyruvate + NH3; Homo sapiens, Escherichia coli, Rattus norvegicus, Arthrobacter globiformis, Gallus gallus, Clostridium acidi-urici, Limosilactobacillus fermentum, Klebsiella aerogenes, Peptoniphilus asaccharolyticus, Burkholderia cepacia, Acetoanaerobium sticklandii, Anaerotignum propionicum, Saccharomyces cerevisiae, Mus musculus, Entamoeba histolytica, Bacillus subtilis, Legionella pneumophila, Mycolicibacterium smegmatis, Rhizomucor miehei, Rhizomucor miehei CAU432, Pyrococcus horikoshii [Porter 1974, Newman 1980, Yeung 1980, Gannon 1977b, Grillo 1973, Isenberg 1974, Simon 1974, Simon 1973, Hoshino 1972, Sagers 1971, Pestana 1971, Farias 1991, Grabowski 1993, Zinecker 1998, Hofmeister 1993, Hofmeister 1994, Su 1993, Newman 1990, Hopgood 1974, Ramos 1982, Suda 1971, Strisovsky 2003, Burman 2004, Kashii 2005, Cicchillo 2004]
- L-serine -> pyruvate + NH3; further papers [Lopez-Flores 2005, Husain 2010, Chen 2012, Grant 2012, Rybniker 2011, Qin 2015, Fujino 2004]
- L-serine -> pyruvate + NH3 (a rigid pyridine ring pocket is necessary for cSDH having a flexible substrate binding-loop); Homo sapiens [Yamada 2008]
- L-serine -> pyruvate + NH3 (alpha,beta-elimination); Rattus norvegicus [Zhao 2008]
- L-serine -> pyruvate + NH3 (alpha,beta-elimination reaction); Mus musculus [Foltyn 2005]
- L-serine -> pyruvate + NH3 (elimination reaction); Mus musculus [Strisovsky 2005, Neidle 2002]
- L-serine -> pyruvate + NH3 (specific for L-Ser); Ligilactobacillus murinus, Ligilactobacillus murinus CNRZ 313, Arthrobacter globiformis, Corynebacterium sp., Corynebacterium glyciniphilum, Corynebacterium glyciniphilum AJ-3170, Peptoniphilus asaccharolyticus [Farias 1985, Gannon 1977a, Morikawa 1974, Kubota 1989, Grabowski 1991]
- L-serine -> pyruvate + NH3 (wild-type enzyme shows almost no activity with D-serine); Homo sapiens [Wang 2012]
- L-serine <=> D-serine (racemization reaction); Mus musculus [Strisovsky 2005, Strisovsky 2003, Foltyn 2005]
- L-serine <=> D-serine (recemization reaction); Mus musculus [Neidle 2002]
- L-serine elimination reaction; products: pyruvate + NH3; Homo sapiens [Nagayoshi 2005]
- L-serine O-sulfate -> O-sulfopyruvate + NH3 (elimination reaction); Mus musculus [Strisovsky 2005]
- L-serine racemization reaction; products: D-serine; Homo sapiens [Nagayoshi 2005]
- L-serine-O-sulfate -> ? + NH3 (elimination reaction); Mus musculus [Neidle 2002]
- L-serine-O-sulfate elimination reaction; products: O-sulfopyruvate + NH3; Homo sapiens [Nagayoshi 2005]
- L-Thr -> 2-oxobutanoate + NH3; Rattus norvegicus [Hoshino 1972]
- L-Thr -> 2-oxobutanoate + NH3 (1% of the activity with L-Ser); Corynebacterium glyciniphilum, Corynebacterium glyciniphilum AJ-3170 [Kubota 1989]
- L-Thr -> 2-oxobutanoate + NH3 (Km -value is approximately 150 times that for L-serine. At an L-threonine concentration of 300 mM, the enzyme activity is approximately 5% of the activity for L-serine at its Km of 2 mM); Legionella pneumophila [Xu 2011]
- L-threo-3-hydroxyaspartate -> oxaloacetate + NH3; Mus musculus [Strisovsky 2005]
- L-threonine -> 2-oxo-butanoate + NH3; Rattus norvegicus [Ogawa 1999]
- L-threonine -> 2-oxobutanoate + NH3; Rhizomucor miehei, Rhizomucor miehei CAU432 [Qin 2015]
- L-threonine -> 2-oxobutyrate + NH3; Mus musculus, Rattus norvegicus, Homo sapiens, Entamoeba histolytica [Strisovsky 2005, Kashii 2005, Husain 2010]
- L-threonine -> 2-oxobutyrate + NH3 (alpha,beta-elimination reaction); Mus musculus [Foltyn 2005]
- L-threonine -> 2-oxobutyrate + NH3 (at 2.7% of the rate with L-serine); Escherichia coli [Cicchillo 2004]
- L-threonine -> alpha-ketobutyrate + NH3; Homo sapiens [Ogawa 2006]
- L-Trp -> ? (17% of the activity with L-Ser); Corynebacterium glyciniphilum, Corynebacterium glyciniphilum AJ-3170 [Kubota 1989]

Cofactors:
- not dependent on pyridoxal 5'-phosphate; Paracoccus seriniphilus [Laroche 2003]
- pyridoxal 5'-phosphate independent; Campylobacter jejuni [Velayudhan 2004]
- pyridoxal 5'-phosphate; Rattus norvegicus, Homo sapiens, Ovis aries, Entamoeba histolytica, Mycolicibacterium smegmatis [Ogawa 1999, Sun 2003, Yamada 2003, Imai 2003, Ogawa 2002, Xue 1999, Husain 2010, Wang 2012, Rybniker 2011]
- pyridoxal 5'-phosphate (K+ and NH4+ decrease the dissociation constant of pyridoxal 5'-phosphate. Tris and the substrate compete for pyridoxal 5'-phosphate with the enzyme because of Schiff's base formation. Influence of substrate concentration on the Km-value of pyridoxal 5'-phosphate); Rattus norvegicus [Simon 1974]
- pyridoxal 5'-phosphate (Km: 0.0003 mM); Rattus norvegicus [Grillo 1973]
- pyridoxal 5'-phosphate (SDH is a pyridoxal 5'-phosphate-dependent enzyme, PLP is covalently attached to K48 by Schiff-base linkage in the active site. The ring nitrogen of PLP is involved in a H-bonding with C309, but is apparently not protonated); Homo sapiens [Yamada 2008]
- pyridoxal 5'-phosphate (coenzyme); Rattus norvegicus [Simon 1974, Hoshino 1972]
- pyridoxal 5'-phosphate (cofactor is located in the crevice between the two domains, attached to residue Lys52 by a Schiff-base linkage); Rhizomucor miehei [Qin 2015]
- pyridoxal 5'-phosphate (dependent on); Rattus norvegicus, Escherichia coli K-12, Pyrococcus horikoshii [Zhao 2008, Zhang 2008, Fujino 2004]
- pyridoxal 5'-phosphate (one mol of enzyme contains two mol of pyridoxal phosphate); Rattus norvegicus [Grillo 1973]
- pyridoxal 5'-phosphate (prosthetic group); Limosilactobacillus fermentum [Farias 1991]
- pyridoxal 5'-phosphate (pyridoxal 5'-phosphate is sandwiched between F40 and A222); Homo sapiens [Sun 2005]
- pyridoxal 5'-phosphate (pyridoxal-5'-phosphate-independent enzyme); Limosilactobacillus fermentum, Klebsiella aerogenes, Peptoniphilus asaccharolyticus, Burkholderia cepacia, Acetoanaerobium sticklandii, Anaerotignum propionicum [Farias 1991, Grabowski 1993, Zinecker 1998, Hofmeister 1993, Grabowski 1991]
- pyridoxal 5'-phosphate (required, maximal activity at 0.34 mM); Ligilactobacillus murinus [Farias 1985]

Metals and ions:
- 4Fe-4S-center (the enzyme contains a [4Fe-4S]2+ cluster that acts as a Lewis acid to extract the hydroxyl group of L-serine during the dehydration reaction. Fe-S cluster binding induces protein conformational changes in L-serine dehydratase. All four iron atoms of the [4Fe-4S] cluster are coordinated with protein cysteine residues (C396, C485, C343, C385). formation of disulfide bonds between C396 and C485 and possibly between C343 and C385); Legionella pneumophila [Yan 2015]
- Ca2+; Mus musculus [Strisovsky 2003]
- Ca2+ (may partially replace Mg2+); Mus musculus [Neidle 2002]
- Fe2+ (Km: 0.1 mM); Clostridium acidi-urici [Sagers 1971]
- Fe2+ (Km: 0.55 mM); Limosilactobacillus fermentum [Farias 1991]
- Fe2+ (iron-sulfur enzyme); Campylobacter jejuni [Velayudhan 2004]
- Fe2+ (required); Clostridium acidi-urici, Limosilactobacillus fermentum [Sagers 1971, Farias 1991, Grabowski 1993]
- Fe2+ (required for activity, Fe-S cluster); Paracoccus seriniphilus [Laroche 2003]
- Fe2+ (requires activation); Escherichia coli [Grabowski 1993]
- Fe2+ (slight activation by FeCl2); Corynebacterium glyciniphilum [Kubota 1989]
- Iron (7.7 mol iron per mol dimer, two (4Fe-4S)2+ clusters per dimer in anaerobically isolated enzyme, exposure to air results in loss of clusters and concomitant loss of enzyme activity); Escherichia coli [Burman 2004]
- Iron (enzyme contains one [4Fe-4S]cluster per heterodimer); Peptoniphilus asaccharolyticus [Grabowski 1993]
- Iron (enzyme probably contains a diamagnetic [4Fe-4S]2+cluster which is converted by oxidation and loss of iron ion to a paramegnetic [3Fe-4S]+cluster resulting in inactivation of the enzyme); Peptoniphilus asaccharolyticus [Hofmeister 1994]
- Iron (iron-sulfur-dependent enzyme); Anaerotignum propionicum [Hofmeister 1993]
- Iron (presence of (4Fe-4S)2+ and of (2Fe-2S)2+ clusters involved in catalytic turnover); Escherichia coli [Cicchillo 2004]
- Iron (the enzyme contains 3.8 mol Fe and 5.6 mol inorganic sulfur per mol of heterodimer, indicating the presence of an [Fe-S]center); Peptoniphilus asaccharolyticus [Grabowski 1991]
- K+ (addition results in weak activation); Legionella pneumophila [Chen 2012]
- K+ (required, addition results in strong activation); Bacillus subtilis [Chen 2012]
- K+ (slight stimulation); Rattus norvegicus [Hoshino 1972]
- K+ (stimulating); Homo sapiens [Sun 2005]
- KCl (nonspecific requirement for a monovalent or bivalent cation. Half-maximal activity is produced with 22.5 mM KCl); Arthrobacter globiformis [Gannon 1977a]
- Mg2+ (required by both isoforms A and B); Mus musculus [Neidle 2002]
- Mg2+ (required, both activities); Mus musculus [Strisovsky 2003]
- MgCl2 (activates); Corynebacterium sp. [Morikawa 1974]
- MgCl2 (nonspecific requirement for a monovalent or bivalent cation. Half-maximal activity with 1.0 mM MgCl2); Arthrobacter globiformis [Gannon 1977a]
- Mn2+; Mus musculus [Strisovsky 2003]
- Mn2+ (increases activity); Ligilactobacillus murinus [Farias 1985]
- Mn2+ (may partially replace Mg2+); Mus musculus [Neidle 2002]
- NH4+ (slight stimulation); Rattus norvegicus [Hoshino 1972]

References:
[Porter 1974] Porter, P.N.; Grishaver, M.S.; Jones, O.W. Characterization of human cystathionine beta-synthase. Evidence for the identity of human L-serine dehydratase and cystathionine beta-synthase (1974), Biochim. Biophys. Acta, 364, 128-139.
[Farias 1985] Farias, M.E.; Strasser de Saad, A.M.; Pesce de Ruiz Holgado, A.A.; Oliver, G. Evidence for the presence of L-serine dehydratase in Lactobacillus murinus (1985), J. Gen. Appl. Microbiol., 31, 563-567.
[Newman 1980] Newman, E.B.; Kapoor, V. In vitro studies on L-serine deaminase activity of Escherichia coli K12 (1980), Can. J. Biochem., 58, 1292-1297.
[Yeung 1980] Yeung, Y.G.; Yeung, D. Comparative studies on threonine and serine dehydratases in rat liver (1980), Int. J. Biochem., 11, 161-164.
[Gannon 1977a] Gannon, F.; Bridgeland, E.S.; Jones, K.M. L-Serine dehydratase from Arthrobacter globiformis (1977), Biochem. J., 161, 345-355.
[Gannon 1977b] Gannon, F.; Jones, K.M. An activity stain for L-serine dehydratase in polyacrylamide gels (1977), Anal. Biochem., 79, 594-596.
[Grillo 1973] Grillo, M.A. Serine dehydratase in animal tissues (1973), Acta Vitaminol. Enzymol., 27, 51-61.
[Morikawa 1974] Morikawa, Y.; Nakamura, N.; Kimura, K. Purification and some properties of L-serine dehydratase of Corynebacterium sp. (1974), Agric. Biol. Chem., 38, 531-537.
[Isenberg 1974] Isenberg, S.; Newman, E.B. Studies on L-serine deaminase in Escherichia coli K-12 (1974), J. Bacteriol., 118, 53-58.
[Simon 1974] Simon, D.; Kroeger, H. Interactions of L-serine dehydratase from rat liver with its coenzyme and substrates (1974), Biochim. Biophys. Acta, 334, 208-217.
[Simon 1973] Simon, D.; Hoshino, J.; Kroeger, H. L-Serine dehydratase from rat liver. Purification and some properties (1973), Biochim. Biophys. Acta, 321, 361-368.
[Hoshino 1972] Hoshino, J.; Simon, D.; Kroeger, H. Influence of monovalent cations on the activity of L-serine (L-threonine) dehydratase from rat liver (1972), Eur. J. Biochem., 27, 388-394.
[Sagers 1971] Sagers, R.D.; Carter, J.E. L-Serine dehydratase (Clostridium acidiurici) (1971), Methods Enzymol., 17B, 351-356.
[Pestana 1971] Pestana, A.; Sandoval, I.V.; Sols, A. Inhibition by homocysteine of serine dehydratase and other pyridoxal 5'-phosphate enzymes of the rat through cofactor blockage (1971), Arch. Biochem. Biophys., 146, 373-379.
[Kubota 1989] Kubota, K.; Yokozeki, K.; Ozaki, H. Effect of L-serine dehydratase activity onL-serine production by Corynebacterium glycinophilum and an examination of the properties of the enzyme (1989), J. Ferment. Bioeng., 67, 391-394.
[Farias 1991] Farias, M.E.; Strasser de Saad, A.M.; Pesce de Ruiz Holgado, A.A.; Oliver, G. Purification and properties of L-serine dehydratase from Lactobacillus fermentum ATCC 14931 (1991), Curr. Microbiol., 22, 205-211.
[Grabowski 1993] Grabowski, R.; Hofmeister, A.E.M.; Buckel, W. Bacterial L-serine dehydratases: a new family of enzymes containing iron-sulfur clusters (1993), Trends Biochem. Sci., 18, 297-300.
[Zinecker 1998] Zinecker, H.; Andreesen, J.R.; Pich, A. Partial purification of an iron-dependent L-serine dehydratase from Clostridium sticklandii (1998), J. Basic Microbiol., 38, 147-155.
[Hofmeister 1993] Hofmeister, A.E.M.; Grabowski, R.; Linder, D.; Buckel, W. L-Serine and L-threonine dehydratase from Clostridium propionicum. Two enzymes with different prosthetic groups (1993), Eur. J. Biochem., 215, 341-349.
[Hofmeister 1994] Hofmeister, A.E.M.; Albracht, S.P.J.; Buckel, W. Iron-sulfur cluster-containing L-serine dehydratase from Peptostreptococcus asaccharolyticus: correlation of the cluster type with enzymatic activity (1994), FEBS Lett., 351, 416-418.
[Grabowski 1991] Grabowski, R.; Buckel, W. Purification and properties of an iron-sulfur containing and pyridoxal-phosphate-independent L-serine dehydratase from Peptostreptococcus asaccharolyticus (1991), Eur. J. Biochem., 199, 89-94.
[Su 1993] Su, H.; Moniakis, J.; Newman, E.B. Use of gene fusion of the structural gene sdaA to purify L-serine deaminase 1 from Escherichia coli K-12 (1993), Eur. J. Biochem., 211, 521-527.
[Newman 1990] Newman, E.B.; Walker, C.; Ziegler-Skylakis, K. A possible mechanism for the in vitro activation of L-serine deaminase activity in Escherichia coli K12 (1990), Biochem. Cell Biol., 68, 723-728.
[Hopgood 1974] Hopgood, M.F.; Ballard, F.J. The relative stability of liver cytosol enzymes incubated in vitro (1974), Biochem. J., 144, 371-376.
[Ramos 1982] Ramos, F.; Wiame, J.M. Occurrence of a catabolic L-serine (L-threonine) deaminase in Saccharomyces cerevisiae (1982), Eur. J. Biochem., 123, 571-576.
[Suda 1971] Suda, M.; Nakagawa, H. L-Serine dehydratase (rat liver) (1971), Methods Enzymol., 17B, 346-351.
[Ogawa 1999] Ogawa, H.; Takasugawa, F.; Wakaki, K.; Kishi, H.; Eskandarian, M.R.; Kobayashi, M.; Date, T.; Huh, N.H.; Pitot, H.C. Rat liver serine dehydratase. Bacterial expression and two folding domains as revealed by limited proteolysis (1999), J. Biol. Chem., 274, 12855-12860.
[Sun 2003] Sun, L.; Li, X.; Dong, Y.; Yang, M.; Liu, Y.; Han, X.; Zhang, X.; Pang, H.; Rao, Z. Crystallization and preliminary crystallographic analysis of human serine dehydratase (2003), Acta Crystallogr. Sect. D, 59, 2297-2299.
[Yamada 2003] Yamada, T.; Komoto, J.; Takata, Y.; Ogawa, H.; Pitot, H.C.; Takusagawa, F. Crystal structure of serine dehydratase from rat liver (2003), Biochemistry, 42, 12854-12865.
[Imai 2003] Imai, S.; Kanamoto, R.; Yagi, I.; Kotaru, M.; Saeki, T.; Iwami, K. Response of the induction of rat liver serine dehydratase to changes in the dietary protein requirement (2003), Biosci. Biotechnol. Biochem., 67, 383-387.
[Laroche 2003] Laroche, M.; Pukall, R.; Ulber, R. Recovery and characterization of a L-serine dehydratase from the marine bacterium Paracoccus seriniphilus for the construction of bioanalytical systems (2003), Chem. -Ing. -Tech., 75, 146-149.
[Velayudhan 2004] Velayudhan, J.; Jones, M.A.; Barrow, P.A.; Kelly, D.J. L-serine catabolism via an oxygen-labile L-serine dehydratase is essential for colonization of the avian gut by Campylobacter jejuni (2004), Infect. Immun., 72, 260-268.
[Ogawa 2002] Ogawa, H.; Gomi, T.; Takusagawa, F.; Masuda, T.; Goto, T.; Kan, T.; Huh, N.H. Evidence for a dimeric structure of rat liver serine dehydratase (2002), Int. J. Biochem. Cell Biol., 34, 533-543.
[Xue 1999] Xue, H.H.; Fujie, M.; Sakaguchi, T.; Oda, T.; Ogawa, H.; Kneer, N.M.; Lardy, H.A.; Ichiyama, A. Flux of the L-serine metabolism in rat liver. The predominant contribution of serine dehydratase (1999), J. Biol. Chem., 274, 16020-16027.
[Strisovsky 2005] Strisovsky, K.; Jiraskova, J.; Mikulova, A.; Rulisek, L.; Konvalinka, J. Dual substrate and reaction specificity in mouse serine racemase: identification of high-affinity dicarboxylate substrate and inhibitors and analysis of the beta-eliminase activity (2005), Biochemistry, 44, 13091-13100.
[Strisovsky 2003] Strisovsky, K.; Jiraskova, J.; Barinka, C.; Majer, P.; Rojas, C.; Slusher, B.S.; Konvalinka, J. Mouse brain serine racemase catalyzes specific elimination of L-serine to pyruvate (2003), FEBS Lett., 535, 44-48.
[Foltyn 2005] Foltyn, V.N.; Bendikov, I.; De Miranda, J.; Panizzutti, R.; Dumin, E.; Shleper, M.; Li, P.; Toney, M.D.; Kartvelishvily, E.; Wolosker, H. Serine racemase modulates intracellular D-serine levels through an alpha,beta-elimination activity (2005), J. Biol. Chem., 280, 1754-1763.
[Neidle 2002] Neidle, A.; Dunlop, D.S. Allosteric regulation of mouse brain serine racemase (2002), Neurochem. Res., 27, 1719-1724.
[Nagayoshi 2005] Nagayoshi, C.; Ishibashi, M.; Kita, Y.; Matsuoka, M.; Nishimoto, I.; Tokunaga, M. Expression, refolding and characterization of human brain serine racemase in Escherichia coli with N-terminal His-tag (2005), Protein Pept. Lett., 12, 487-490.
[BRENDA reference 664364] BRENDA reference 664364 
[Burman 2004] Burman, J.D.; Harris, R.L.; Hauton, K.A.; Lawson, D.M.; Sawers, R.G. The iron-sulfur cluster in the L-serine dehydratase TdcG from Escherichia coli is required for enzyme activity (2004), FEBS Lett., 576, 442-444.
[Kashii 2005] Kashii, T.; Gomi, T.; Oya, T.; Ishii, Y.; Oda, H.; Maruyama, M.; Kobayashi, M.; Masuda, T.; Yamazaki, M.; Nagata, T.; Tsukada, K.; Nakajima, A.; Tatsu, K.; Mori, H.; Takusagawa, F.; Ogawa, H.; Pitot, H.C. Some biochemical and histochemical properties of human liver serine dehydratase (2005), Int. J. Biochem. Cell Biol., 37, 574-589.
[Cicchillo 2004] Cicchillo, R.M.; Baker, M.A.; Schnitzer, E.J.; Newman, E.B.; Krebs, C.; Booker, S.J. Escherichia coli L-serine deaminase requires a [4Fe-4S] cluster in catalysis (2004), J. Biol. Chem., 279, 32418-32425.
[Lopez-Flores 2005] Lopez-Flores, I.; Barroso, J.B.; Valderrama, R.; Esteban, F.J.; Martinez-Lara, E.; Luque, F.; Peinado, M.A.; Ogawa, H.; Lupianez, J.A.; Peragon, J. Serine dehydratase expression decreases in rat livers injured by chronic thioacetamide ingestion (2005), Mol. Cell. Biochem., 268, 33-43.
[Sun 2005] Sun, L.; Bartlam, M.; Liu, Y.; Pang, H.; Rao, Z. Crystal structure of the pyridoxal-5'-phosphate-dependent serine dehydratase from human liver (2005), Protein Sci., 14, 791-798.
[Lopez-Flores 2006] Lopez-Flores, I.; Peragon, J.; Valderrama, R.; Esteban, F.J.; Luque, F.; Peinado, M.A.; Aranda, F.; Lupianez, J.A.; Barroso, J.B. Downregulation in the expression of the serine dehydratase in the rat liver during chronic metabolic acidosis (2006), Am. J. Physiol., 291, R1295-R1302.
[Ogawa 2006] Ogawa, H.; Gomi, T.; Nishizawa, M.; Hayakawa, Y.; Endo, S.; Hayashi, K.; Ochiai, H.; Takusagawa, F.; Pitot, H.C.; Mori, H.; Sakurai, H.; Koizumi, K.; Saiki, I.; Oda, H.; Fujishita, T.; Miwa, T.; Maruyama, M.; Kobayashi, M. Enzymatic and biochemical properties of a novel human serine dehydratase isoform (2006), Biochim. Biophys. Acta, 1764, 961-971.
[Zhong 2007] Zhong, B.; Sakai, S.; Saeki, T.; Kanamoto, R. Excess leucine intake induces serine dehydratase in rat liver (2007), Biosci. Biotechnol. Biochem., 71, 2614-2617.
[Anfora 2007] Anfora, A.T.; Haugen, B.J.; Roesch, P.; Redford, P.; Welch, R.A. Roles of serine accumulation and catabolism in the colonization of the murine urinary tract by Escherichia coli CFT073 (2007), Infect. Immun., 75, 5298-5304.
[Elzainy 2006a] Elzainy, T.A.; Hassan, M.M.; Ali, T.H. Occurrence of L-serine (L-threonine) deaminating enzyme in filamentous fungi (2006), J. Biol. Sci., 6, 564-571.
[Elzainy 2006b] Elzainy, T.A.; Hassan, M.M.; Ali, T.H. Occurrence of L-serine (L-threonine) deaminating enzyme in filamentous fungi (2006), J. Biol. Sci. (Faisalabad), 6, 564-571.
[Yamada 2008] Yamada, T.; Komoto, J.; Kasuya, T.; Takata, Y.; Ogawa, H.; Mori, H.; Takusagawa, F. A catalytic mechanism that explains a low catalytic activity of serine dehydratase like-1 from human cancer cells: crystal structure and site-directed mutagenesis studies (2008), Biochim. Biophys. Acta, 1780, 809-818.
[Risso 2008] Risso, C.; Van Dien, S.J.; Orloff, A.; Lovley, D.R.; Coppi, M.V. Elucidation of an alternate isoleucine biosynthesis pathway in Geobacter sulfurreducens (2008), J. Bacteriol., 190, 2266-2274.
[Zhao 2008] Zhao, Z.; Liu, H. A quantum mechanical/molecular mechanical study on the catalysis of the pyridoxal 5'-phosphate-dependent enzyme L-serine dehydratase (2008), J. Phys. Chem. B, 112, 13091-13100.
[Zhang 2008] Zhang, X.; Newman, E. Deficiency in L-serine deaminase results in abnormal growth and cell division of Escherichia coli K-12 (2008), Mol. Microbiol., 69, 870-881.
[Husain 2010] Husain, A.; Jeelani, G.; Sato, D.; Ali, V.; Nozaki, T. Characterization of two isotypes of L-threonine dehydratase from Entamoeba histolytica (2010), Mol. Biochem. Parasitol., 170, 100-104.
[Xu 2011] Xu, X.L.; Chen, S.; Grant, G.A. Kinetic, mutagenic, and structural homology analysis of L-serine dehydratase from Legionella pneumophila (2011), Arch. Biochem. Biophys., 515, 28-36.
[Zhang 2010] Zhang, X.; El-Hajj, Z.W.; Newman, E. Deficiency in L-serine deaminase interferes with one-carbon metabolism and cell wall synthesis in Escherichia coli K-12 (2010), J. Bacteriol., 192, 5515-5525.
[Wang 2012] Wang, C.Y.; Ku, S.C.; Lee, C.C.; Wang, A.H. Modulating the function of human serine racemase and human serine dehydratase by protein engineering (2012), Protein Eng. Des. Sel., 25, 741-749.
[Chen 2012] Chen, S.; Xu, X.L.; Grant, G.A. Allosteric activation and contrasting properties of L-serine dehydratase types 1 and 2 (2012), Biochemistry, 51, 5320-5328.
[Grant 2012] Grant, G.A. Kinetic evidence of a noncatalytic substrate binding site that regulates activity in Legionella pneumophila L-serine dehydratase (2012), Biochemistry, 51, 6961-6967.
[Rybniker 2011] Rybniker, J.; Krumbach, K.; van Gumpel, E.; Plum, G.; Eggeling, L.; Hartmann, P. The cytotoxic early protein 77 of mycobacteriophage L5 interacts with MSMEG_3532, an L-serine dehydratase of Mycobacterium smegmatis (2011), J. Basic Microbiol., 51, 515-522.
[Qin 2015] Qin, Z.; Yan, Q.; Ma, Q.; Jiang, Z. Crystal structure and characterization of a novel L-serine ammonia-lyase from Rhizomucor miehei (2015), Biochem. Biophys. Res. Commun., 466, 431-437 .
[Fujino 2004] Fujino, A.; Ose, T.; Yao, M.; Tokiwano, T.; Honma, M.; Watanabe, N.; Tanaka, I. Structural and enzymatic properties of 1-aminocyclopropane-1-carboxylate deaminase homologue from Pyrococcus horikoshii (2004), J. Mol. Biol., 341, 999-1013 .
[Xu 2016] Xu, X.L.; Grant, G.A. Mutagenic and chemical analyses provide new insight into enzyme activation and mechanism of the type 2 iron-sulfur L-serine dehydratase from Legionella pneumophila (2016), Arch. Biochem. Biophys., 596, 108-117 .
[Yan 2015] Yan, Y.; Grant, G.A.; Gross, M.L. Hydrogen-deuterium exchange mass spectrometry reveals unique conformational and chemical transformations occurring upon [4Fe-4S] cluster binding in the type 2 L-serine dehydratase from Legionella pneumophila (2015), Biochemistry, 54, 5322-5328 .